Pathway: GDP-alpha-D-mannose biosynthesis
Organism: Oryza sativa subsp. japonica (Rice)

Class: Nucleotide-sugar biosynthesis

Sub-pathway: alpha-D-mannose 1-phosphate from D-fructose 6-phosphate
Step 2 of 2: Phosphomannomutase, gene PMM (Os04g0682300), UniProt Q7XPW5, EC 5.4.2.8
  alpha-D-mannose 1-phosphate = D-mannose 6-phosphate [RHEA:11140] PMID:20920368
  Cofactors: Mg(2+)
  Location: Cytoplasm
  Function: Catalyzes the interconversion of mannose-6-phosphate to mannose-1-phosphate, the precursor for the synthesis of GDP-mannose (Probable) (PubMed:20920368). GDP-mannose is an essential sugar nucleotide for the synthesis of D-mannose-containing cell wall polysaccharides (galactomannans and glucomannans), glycolipids, glycoproteins and the antioxidant L-ascorbate (Probable). Can complement the yeast temperature-sensitive mutant sec53-6 (PubMed:17217471).
  Evidence for the pathway: curator inference

Sub-pathway: GDP-alpha-D-mannose from alpha-D-mannose 1-phosphate (GTP route)
Step 1 of 1: Probable mannose-1-phosphate guanylyltransferase 2, gene Os01g0847200, UniProt Q941T9, EC 2.7.7.13
  alpha-D-mannose 1-phosphate + GTP + H(+) = GDP-alpha-D-mannose + diphosphate [RHEA:15229]
Step 1 of 1: Probable mannose-1-phosphate guanylyltransferase 1, gene Os03g0268400, UniProt Q84JH5, EC 2.7.7.13
  alpha-D-mannose 1-phosphate + GTP + H(+) = GDP-alpha-D-mannose + diphosphate [RHEA:15229]
  Function: Catalyzes a reaction of the Smirnoff-Wheeler pathway, the major route to ascorbate biosynthesis in plants.
Step 1 of 1: Probable mannose-1-phosphate guanylyltransferase 3, gene Os08g0237200, UniProt Q6Z9A3, EC 2.7.7.13
  alpha-D-mannose 1-phosphate + GTP + H(+) = GDP-alpha-D-mannose + diphosphate [RHEA:15229]
